AMP biosynthesis via de novo pathway in Lactococcus lactis subsp. lactis (strain IL1403) (Streptococcus lactis)

Class: Purine metabolism

Sub-pathway: AMP from IMP
Step 1 of 2: Adenylosuccinate synthetase, gene purA (LL1952), UniProt Q9CE93, EC 6.3.4.4
  IMP + L-aspartate + GTP = N(6)-(1,2-dicarboxyethyl)-AMP + GDP + phosphate + 2 H(+) [RHEA:15753]
  Cofactors: Mg(2+)
  Location: Cytoplasm
  Evidence for the pathway: by sequence model
